MNXR118211: reaction in the MetaNetX namespace

Reaction: 11-dehydro-15-oxo spinosyn macrolactone (MNXM97371) = spinosyn tricyclic macrolactone (MNXM97609)
Mass and charge balanced.

The same reaction in each source database:
- MetaCyc RXN-13628: 11-dehydro-15-oxo spinosyn macrolactone => spinosyn tricyclic macrolactone
- ModelSEED rxn47603: (3E,5E,7E,10R,12Z,14E,17R,18S,22S)-22-ethyl-10,18-dihydroxy-17-methyl-1-oxacyclodocosa-3,5,7,12,14-pentaene-2,16-dione = (2R,3aS,5aS,10S,14S,15R,18aS,18bR)-10-ethyl-2,14-dihydroxy-15-methyl-1H,2H,3H,3aH,5aH,8H,10H,11H,12H,13H,14H,15H,16H,18aH,18bH-indeno[5,4-e]oxacyclopentadecane-8,16-dione
